Causal activity model. Organism: Xenopus laevis.

1. detection of cAMP
   input: 3',5'-cyclic AMP [PMID 29519998]
   is causally upstream of, positive effect (+) step 2 (hcn2.L cyclic nucleotide-activated monoatomic ion channel activity) [PMID 29519998]

2. cyclic nucleotide-activated monoatomic ion channel activity, enabled by hcn2.L [PMID 29519998]
   is causally upstream of or within, positive effect (+) step 5 (membrane hyperpolarization) [PMID 29519998]

3. membrane hyperpolarization
   is causally upstream of, positive effect (+) step 4 (hcn2.L voltage-gated monoatomic ion channel activity) [PMID 29519998]

4. voltage-gated monoatomic ion channel activity, enabled by hcn2.L [PMID 29519998]
   is causally upstream of or within, positive effect (+) step 5 (membrane hyperpolarization) [PMID 29519998]

5. membrane hyperpolarization
   occurs in: neural tube [PMID 29519998]
   is causally upstream of or within, positive effect (+) brain development [PMID 29519998]

Gene products: hcn2.L

Model: Xenopus hcn2.L channel activity